UMP biosynthesis via de novo pathway in Ralstonia nicotianae (strain ATCC BAA-1114 / GMI1000) (Ralstonia solanacearum)

Class: Pyrimidine metabolism

Sub-pathway: (S)-dihydroorotate from bicarbonate
Step 1 of 3: Carbamoyl phosphate synthase small chain, gene carA (RSc1519), UniProt Q8XZ85, EC 6.3.5.5
  hydrogencarbonate + L-glutamine + 2 ATP + H2O = carbamoyl phosphate + L-glutamate + 2 ADP + phosphate + 2 H(+) [RHEA:18633]
  L-glutamine + H2O = L-glutamate + NH4(+) [RHEA:15889]
  Function: Small subunit of the glutamine-dependent carbamoyl phosphate synthetase (CPSase). CPSase catalyzes the formation of carbamoyl phosphate from the ammonia moiety of glutamine, carbonate, and phosphate donated by ATP, constituting the first step of 2 biosynthetic pathways, one leading to arginine and/or urea and the other to pyrimidine nucleotides. The small subunit (glutamine amidotransferase) binds and cleaves glutamine to supply the large subunit with the substrate ammonia.
  Evidence for the pathway: by sequence model
Step 1 of 3: Carbamoyl phosphate synthase large chain, gene carB (RSc1521), UniProt Q8XZ83, EC 6.3.4.16, 6.3.5.5
  hydrogencarbonate + L-glutamine + 2 ATP + H2O = carbamoyl phosphate + L-glutamate + 2 ADP + phosphate + 2 H(+) [RHEA:18633]
  hydrogencarbonate + NH4(+) + 2 ATP = carbamoyl phosphate + 2 ADP + phosphate + 2 H(+) [RHEA:18029]
  Cofactors: Mg(2+), Mn(2+)
  Function: Large subunit of the glutamine-dependent carbamoyl phosphate synthetase (CPSase). CPSase catalyzes the formation of carbamoyl phosphate from the ammonia moiety of glutamine, carbonate, and phosphate donated by ATP, constituting the first step of 2 biosynthetic pathways, one leading to arginine and/or urea and the other to pyrimidine nucleotides. The large subunit (synthetase) binds the substrates ammonia (free or transferred from glutamine from the small subunit), hydrogencarbonate and ATP and carries out an ATP-coupled ligase reaction, activating hydrogencarbonate by forming carboxy phosphate which reacts with ammonia to form carbamoyl phosphate.
  Evidence for the pathway: by sequence model
Step 2 of 3: Aspartate carbamoyltransferase catalytic subunit, gene pyrB (RSc0678), UniProt Q8Y1L2, EC 2.1.3.2
  carbamoyl phosphate + L-aspartate = N-carbamoyl-L-aspartate + phosphate + H(+) [RHEA:20013]
  Evidence for the pathway: by sequence model
Step 3 of 3: Dihydroorotase, gene pyrC (RSc0487), UniProt Q8Y249, EC 3.5.2.3
  (S)-dihydroorotate + H2O = N-carbamoyl-L-aspartate + H(+) [RHEA:24296]
  Cofactors: Zn(2+)
  Function: Catalyzes the reversible cyclization of carbamoyl aspartate to dihydroorotate.
  Evidence for the pathway: by sequence model

Sub-pathway: orotate from (S)-dihydroorotate (quinone route)
Step 1 of 1: Dihydroorotate dehydrogenase (quinone), gene pyrD (RSc1619), UniProt Q8XYY7, EC 1.3.5.2
  (S)-dihydroorotate + a quinone = orotate + a quinol [RHEA:30187]
  Cofactors: FMN
  Location: Cell membrane; Peripheral membrane protein
  Evidence for the pathway: by sequence model

Sub-pathway: UMP from orotate
Step 1 of 2: Orotate phosphoribosyltransferase, gene pyrE (RSc0139), UniProt Q8Y342, EC 2.4.2.10
  orotidine 5'-phosphate + diphosphate = orotate + 5-phospho-alpha-D-ribose 1-diphosphate [RHEA:10380]
  Cofactors: Mg(2+)
  Function: Catalyzes the transfer of a ribosyl phosphate group from 5-phosphoribose 1-diphosphate to orotate, leading to the formation of orotidine monophosphate (OMP).
  Evidence for the pathway: by sequence model
Step 2 of 2: Orotidine 5'-phosphate decarboxylase, gene pyrF (RSc2773), UniProt P58642, EC 4.1.1.23
  orotidine 5'-phosphate + H(+) = UMP + CO2 [RHEA:11596]
